Organism: Staphylococcus aureus (strain USA300)

Sub-pathway: malonyl-CoA from acetyl-CoA
Step 1 of 1: Acetyl-coenzyme A carboxylase carboxyl transferase subunit alpha, gene accA (SAUSA300_1646), UniProt Q2FG38, EC 2.1.3.15
  N(6)-carboxybiotinyl-L-lysyl-[protein] + acetyl-CoA = N(6)-biotinyl-L-lysyl-[protein] + malonyl-CoA [RHEA:54728]
  Location: Cytoplasm
  Function: Component of the acetyl coenzyme A carboxylase (ACC) complex. First, biotin carboxylase catalyzes the carboxylation of biotin on its carrier protein (BCCP) and then the CO(2) group is transferred by the carboxyltransferase to acetyl-CoA to form malonyl-CoA.
  Evidence for the pathway: by sequence model
Step 1 of 1: Acetyl-coenzyme A carboxylase carboxyl transferase subunit beta, gene accD (SAUSA300_1647), UniProt Q2FG37, EC 2.1.3.15
  N(6)-carboxybiotinyl-L-lysyl-[protein] + acetyl-CoA = N(6)-biotinyl-L-lysyl-[protein] + malonyl-CoA [RHEA:54728]
  Cofactors: Zn(2+)
  Location: Cytoplasm
  Evidence for the pathway: by sequence model

Pathway: malonyl-CoA biosynthesis (lipid metabolism) in Staphylococcus aureus (strain USA300).
